Complex: ESCRT-I complex
Species: Homo sapiens
Database: CORUM
Description: ESCRT-I is one of three defined protein complexes in the class E vacuolar protein sorting (VPS) pathway required for the sorting of ubiquitinated transmembrane proteins into internal vesicles of multivesicular bodies.
Functions: cytoplasm; endoplasmic reticulum; protein targeting; intracellular protein transport; protein transport; vesicle-mediated transport
Cell line: HEK293T cells
Purification: anti tag coimmunoprecipitation
Reference: PMID 15509564

Subunits (3):
- VPS28 (VPS28 subunit of ESCRT-I): Vacuolar protein sorting-associated protein 28 homolog
- TSG101 (tumor susceptibility 101): Tumor susceptibility gene 101 protein
- VPS37C (VPS37C subunit of ESCRT-I): Vacuolar protein sorting-associated protein 37C
